Automatic matches of the figure's words to Homo sapiens gene names (unchecked): AHRR, AHR, STC2, BAX, AAA3, PON1, ARNT

Caption: The diagram depicts the different strategies by which AHR function is controlled. In the canonical pathway, AHR activation is induced by exogenous or endogenous ligand binding, nuclear translocation, and recruitment to XREs in partnership with the Arnt protein. AHR signaling is silenced by one of several mechanisms, including 1) induction of CYP1A1 and subsequent metabolic clearance of the ligand pool, 2) expression of the AHR repressor (AHRR), and 3) AHR degradation through the 26S proteosome. AHR activity is also influenced by the distinct properties of the bound agonists (depicted by the open diamond) which can alter the repertoire of responsive target genes.
Paper: Ah Receptor Pathway Intricacies; Signaling Through Diverse Protein Partners and DNA-Motifs. D.P. Jackson, et al. Toxicol Res (Camb). 2015 Sep 1;4(5):1143-1158. PMC4714567, F2
Pathway figure: Ah Receptor Pathway Intricacies; Signaling Through Diverse Protein Partners and DNA-Motifs
